bisphenol A
Acipenser ruthenus, Comparative Toxicogenomics Database, MeSH C006780

Effects on cell and tissue processes:
- bisphenol A results in decreased ATP biosynthetic process, in Spermatozoa (PMID 23680852)
- bisphenol A results in increased cellular response to DNA damage stimulus, in Spermatozoa (PMID 23680852)
- bisphenol A results in increased detection of oxidative stress, in Spermatozoa (PMID 23680852)
- bisphenol A results in decreased flagellated sperm motility, in Spermatozoa (PMID 23680852)
- bisphenol A results in increased lipid catabolic process, in Spermatozoa (PMID 23680852)
- bisphenol A results in increased superoxide dismutase activity, in Spermatozoa (PMID 23680852)
